# C3a
Type: peptide

Targets:
1. C3a receptor [C3AR1] (agonist; pEC50 9.6; human; PMID 9476119)
2. C3a receptor [C3AR1] (agonist, full agonist; pEC50 7.3; human; PMID 20527893)